Relations of Homo sapiens MIR204 in Comparative Toxicogenomics Database, through Pathway Commons
Pathway Commons computed the links between genes from records about chemicals. Many just mean that two genes share a chemical or a treatment in the cited papers.

MIR204 controls expression of XRN1 [PMID 25797256].
MIR204 has its expression controlled by AR [PMID 25797256].
MIR204 is affected by 17beta-hydroxy-17-methylestra-4,9,11-trien-3-one [PMID 25797256]; Sinomenine [PMID 37436133]; Zinc deficiency [PMID 22171008, 22689922]; all-trans-retinoic acid [PMID 23284745]; birabresib [PMID 30076183]; chenodeoxycholic acid [PMID 27174168]; ethanol [PMID 21878650]; microcystin-LR [PMID 29518473]; progesterone [PMID 22950660]; rifampicin [PMID 24552687]; sodium arsenite [PMID 24896083, 28972549].